CMP-2-keto-3-deoxy-D-glycero-D-galacto-nononate biosynthesis

6 reactions in ModelSEED biochemistry, ordered through shared intermediates.

1. ATP:D-mannose 6-phosphotransferase (rxn00975): ATP + D-Mannose <=> ADP + H+ + D-mannose-6-phosphate. EC 2.7.1.1, 2.7.1.7; dG'0 -3.3 +/- 0.3 kcal/mol (openTECR)
2. RXN-9991.c (rxn25966): Phosphoenolpyruvate + 5 H+ + D-mannose-6-phosphate => Phosphate + 2-keto-3-deoxy-D-glycero-D-galacto-nononate-9-phosphate
3. RXN-9992.c (rxn25967): H2O + 2-keto-3-deoxy-D-glycero-D-galacto-nononate-9-phosphate => Phosphate + 2-keto-3-deoxy-D-glycero-D-galacto-nononate. EC 3.1.3.103; dG'0 -2.9 +/- 0.3 kcal/mol (eQuilibrator)
4. RXN-9993.c (rxn25968): CTP + 2-keto-3-deoxy-D-glycero-D-galacto-nononate => PPi + CMP-2-keto-3-deoxy-D-glycero-D-galacto-nononate. EC 2.7.7.92
5. mannokinase (rxn20176): ATP + MANNOSE <=> ADP + H+ + D-mannose-6-phosphate. EC 2.7.1.7; dG'0 -5.4 +/- 0.5 kcal/mol (eQuilibrator)
6. unnamed reaction (rxn44347): H2O + Phosphoenolpyruvate + D-mannose-6-phosphate => Phosphate + 2-keto-3-deoxy-D-glycero-D-galacto-nononate-9-phosphate. EC 2.5.1.132; dG'0 -14.6 +/- 0.6 kcal/mol (eQuilibrator)

Classes: CMP-sugar Biosynthesis; Sugar Nucleotide Biosynthesis; Sugar Biosynthesis; Carbohydrate Biosynthesis

Contained in: superpathway of CMP-sialic acids biosynthesis